Reaction: CO2 + C'-(3-Indolyl)-glycerol 3-phosphate + H2O = 1-(2-carboxyphenylamino)-1-deoxy-D-ribulose 5-phosphate
Not balanced or not checked.

The same reaction in each source database:
- ModelSEED: 2 H+ + 1-(2-carboxyphenylamino)-1-deoxyribulose 5-phosphate = H2O + CO2 + C'-(3-Indolyl)-glycerol 3-phosphate

Names: indole-3-glycerol-phosphate synthase; IGPS; R_IGPS
EC numbers: 4.1.1.48 (indole-3-glycerol-phosphate synthase)
Source identifiers: ModelSEED rxn30035, ModelSEED rxn35361
MetaNetX MNXR179122
